FMN biosynthesis in Corynebacterium ammoniagenes (Brevibacterium ammoniagenes)

Class: Cofactor biosynthesis

Sub-pathway: FMN from riboflavin (ATP route)
Step 1 of 1: Bifunctional riboflavin kinase/FMN adenylyltransferase, gene ribF, UniProt Q59263, EC 2.7.1.26, 2.7.7.2
  riboflavin + ATP = FMN + ADP + H(+) [RHEA:14357] PMID:3023344
  FMN + ATP + H(+) = FAD + diphosphate [RHEA:17237] PMID:3023344
  Cofactors: a divalent metal cation
  Regulation: Higher divalent cation concentrations lead to decrease in the turnover of riboflavin and the 5'-phosphotransferase activity, while the adenylyltransferase activity increases.
  Function: Catalyzes the phosphorylation of riboflavin to FMN followed by the adenylation of FMN to FAD.
  Evidence for the pathway: curator inference
